Relations of Homo sapiens PDE4B in PhosphoSitePlus, through Pathway Commons

PDE4B has its phosphorylation controlled by MAPK1 [PMID 11030732]; PRKACA [PMID 8663227, 9099992, 12023945, 18212344, 18220336, 19276368 and 12 more].